cytidine(62) in tRNA(Asp) + S-adenosyl-L-methionine = 5-methylcytidine(62) in tRNA(Asp) + S-adenosyl-L-homocysteine + H(+)
Rhea reaction RHEA:51172

Left side:
- cytidine(62) in tRNA(Asp): GENERIC:12904; reactive part CMP residue (CHEBI:82748, position 62)
- S-adenosyl-L-methionine [S-adenosyl-L-methionine zwitterion]: CHEBI:59789; formula C15H23N6O5S, charge 1; SMILES C[S+](CC[C@H]([NH3+])C(=O)[O-])C[C@H]1O[C@@H](n2cnc3c(N)ncnc32)[C@H](O)[C@@H]1O
Right side:
- 5-methylcytidine(62) in tRNA(Asp): GENERIC:12907; reactive part 5-methylcytidine 5'-phosphate residue (CHEBI:74483, position 62)
- S-adenosyl-L-homocysteine [S-adenosyl-L-homocysteine zwitterion]: CHEBI:57856; formula C14H20N6O5S, charge 0; SMILES Nc1ncnc2c1ncn2[C@@H]1O[C@H](CSCC[C@H]([NH3+])C(=O)[O-])[C@@H](O)[C@H]1O
- H(+) [hydron]: CHEBI:15378; formula H, charge 1; SMILES [H+]
Reaction SMILES (left to right): *O[C@H]1[C@@H](O)[C@H](N2C=CC(N)=NC2=O)O[C@@H]1COP(*)(=O)[O-].C[S+](CC[C@H]([NH3+])C(=O)[O-])C[C@H]1O[C@@H](N2C=NC3=C2N=CN=C3N)[C@H](O)[C@@H]1O>>*O[C@H]1[C@@H](O)[C@H](N2C=C(C)C(N)=NC2=O)O[C@@H]1COP(*)(=O)[O-].NC1=NC=NC2=C1N=CN2[C@@H]1O[C@H](CSCC[C@H]([NH3+])C(=O)[O-])[C@@H](O)[C@H]1O.[H+]
Status: approved, chemically balanced.
Gene Ontology function: GO:0016428 tRNA (cytidine-N5)-methyltransferase activity
Specific form of: a cytidine in tRNA + S-adenosyl-L-methionine = a 5-methylcytidine in tRNA + S-adenosyl-L-homocysteine + H(+) (RHEA:61468)

Enzymes curated in Swiss-Prot (2 proteins, 1 organisms):
- Schizosaccharomyces pombe (strain 972 / ATCC 24843) (Fission yeast): trm4b, Multisite-specific tRNA:(cytosine-C(5))-methyltransferase trm4b (O13935; physiological direction left-to-right; curator inference; PMID:23074192); trm4a, Multisite-specific tRNA:(cytosine-C(5))-methyltransferase trm4a (Q9HGQ2; physiological direction left-to-right; curator inference; PMID:23074192)

Literature: PMID:23074192
